Pathway figure: Coxiella burnetii Induces Apoptosis during Early Stage Infection via a Caspase-Independent Pathway in Human Monocytic THP-1 Cells
Paper: Coxiella burnetii Induces Apoptosis during Early Stage Infection via a Caspase-Independent Pathway in Human Monocytic THP-1 Cells. Yan Zhang, et al. PLoS One. 2012;7(1):e30841. PMC3267756, F9
Text mining of the figure suggests these Homo sapiens genes: TRADD, FADD, BAX

Caption: C. burnetii infection increases TNF-α release. The ligation of TNFR-1 results in recruitment of proteins containing death domains (DD), including FADD, TRADD and RIP. FADD can stimulate caspase-independent cell death through mitochondrial ROS. Bacterial factors may release during intracellular C. burnetii replication and may direct target on PARP that subsequently cause translocation of pore-forming protein Bax/Bak to the mitochondrial, leading to the release of AIF and cytochrome c. PARP activation is a sensitive indicator of DNA damage that may also be induced by oxidative stress via TNF signaling. Overactivation of PARP transduces signaling (PAR polymer and PARP-bound proteins) to cause AIF to translocate from mitochondria to the nucleus, where response for the nuclear condensation and fragmentation. PARP-mediated apoptosis result in spread of intracellular bacterial to neighboring cells.
